MNXR174171: galactose-6-sulfurylase

Reaction: H(+) (MNXM1) + sulfate (MNXM58) + Porphyran-With-Anhydrogalactose-Residues (MNXM732467) = Porphyrans (MNXM727708)
Mass and charge balanced.
Compounds:
- H(+) (MNXM1; mnx:PROTON), H, charge 1, SMILES [H+]
- sulfate (MNXM58; chebi:16189), O4S, charge -2, SMILES O=S(=O)([O-])[O-]
- Porphyran-With-Anhydrogalactose-Residues (MNXM732467; seedM:cpd27904), C25H38O19*2, charge 0, SMILES [*]O[C@@H]1O[C@@H]2CO[C@H]([C@@H]1O)[C@@H]2O[C@@H]1O[C@H](CO)[C@H](O)[C@H](O[C@@H]2O[C@@H]3CO[C@H]([C@@H]2O)[C@@H]3O[C@@H]2O[C@H](COC)[C@H](O)[C@H](O[*])[C@H]2O)[C@H]1O
- Porphyrans (MNXM727708; seedM:cpd27905), C25H39O23S*2, charge -1, SMILES [*]O[C@@H]1O[C@H]2CO[C@@H]([C@@H]1O)[C@@H]2O[C@@H]1O[C@H](CO)[C@H](O)[C@H](O[C@@H]2O[C@@H](COS(=O)(=O)[O-])[C@@H](O[C@@H]3O[C@H](COC)[C@H](O)[C@H](O[*])[C@H]3O)[C@@H](O)[C@@H]2O)[C@H]1O
EC numbers: 2.5.1.5 (galactose-6-sulfurylase)

The same reaction in each source database:
- ModelSEED rxn17645 (galactose-6-sulfurylase; 2.5.1.5-RXN.c; D-galactose-6-sulfate:alkyltransferase (cyclizing); galactose 6-sulfatase; galactose-6-sulfatase; porphyran sulfatase): Porphyrans = Sulfate + H+ + Porphyran-With-Anhydrogalactose-Residues
